Curated chemical-gene interactions, Comparative Toxicogenomics Database
Organism: Equus caballus

Interactions in context:
- Aminoglutethimide inhibits the reaction [CGA protein results in increased abundance of the compound] (PMID 22285649)
- CGA protein results in increased abundance of the compound (PMID 22285649)

Compound: Acetaldehyde (MeSH D000079)
